NMDA receptor complex (Grin1, Grin3a)
Organism: Rattus norvegicus
Source: CORUM 5.0

Subunits:
1. Grin1
2. Grin3a